Organism: Homo sapiens

Subunits:
Vascular endothelial growth factor D (FIGF, UniProt O43915). Growth factor active in angiogenesis, lymphangiogenesis and endothelial cell growth, stimulating their proliferation and migration and also has effects on the permeability of blood vessels. May function in the formation of the venous and lymphatic vascular systems during embryogenesis, and also in the maintenance of differentiated lymphatic endothelium in adults. Binds and activates VEGFR-2 (KDR/FLK1) and VEGFR-3 (FLT4) receptors.
Integrin alpha-9 (ITGA9, UniProt Q13797). Integrin alpha-9/beta-1 (ITGA9:ITGB1) is a receptor for VCAM1, cytotactin and osteopontin. It recognizes the sequence A-E-I-D-G-I-E-L in cytotactin.
Integrin beta-1 (ITGB1, UniProt P05556)

Enzyme or complex: ITGA9-ITGB1-FIGF complex